Subunit: PDHB
Organism: Homo sapiens

Complexes listed under this subunit:
1. PDHB, PDHA2 [KEGG-MEDICUS]
2. HT_DM_Cluster197: PDHB, TMEM33, UBIAD1 [Compleat; PMID 22036573]
3. HT_SC_Cluster123: PDHX, PDHA1, DLAT, PDHB, BCKDHA, PDHA2 [Compleat]
4. Pyruvate dehydrogenase E1 heterotetramer: PDHA1 x2, PDHB x2 [ComplexPortal, KEGG-MEDICUS, PDB, hu.MAP2; PMID 11795479, 14755292, 11752427; PDB:2ozl, PDB:3exf, PDB:3exg, PDB:6cer, PDB:3exh, PDB:6cfo, PDB:3exe, PDB:1ni4]